N(omega),N(omega)-dimethyl-L-arginine(in) + L-arginine(out) = N(omega),N(omega)-dimethyl-L-arginine(out) + L-arginine(in)
Rhea reaction RHEA:72811

Participants:
- N(omega),N(omega)-dimethyl-L-arginine [Nω,Nω-dimethyl-L-argininium(1+)] (inside): CHEBI:58326; formula C8H19N4O2, charge 1; SMILES CN(C)C(=[NH2+])NCCC[C@H]([NH3+])C(=O)[O-]
- L-arginine [L-argininium(1+)] (outside): CHEBI:32682; formula C6H15N4O2, charge 1; SMILES NC(=[NH2+])NCCC[C@H]([NH3+])C(=O)[O-]
- N(omega),N(omega)-dimethyl-L-arginine [Nω,Nω-dimethyl-L-argininium(1+)] (outside): CHEBI:58326; formula C8H19N4O2, charge 1; SMILES CN(C)C(=[NH2+])NCCC[C@H]([NH3+])C(=O)[O-]
- L-arginine [L-argininium(1+)] (inside): CHEBI:32682; formula C6H15N4O2, charge 1; SMILES NC(=[NH2+])NCCC[C@H]([NH3+])C(=O)[O-]
Reaction SMILES (left to right): CN(C)C(=[NH2+])NCCC[C@H]([NH3+])C(=O)[O-].NC(=[NH2+])NCCC[C@H]([NH3+])C(=O)[O-]>>CN(C)C(=[NH2+])NCCC[C@H]([NH3+])C(=O)[O-].NC(=[NH2+])NCCC[C@H]([NH3+])C(=O)[O-]
Status: approved, transport across a membrane, chemically balanced.

Enzymes curated in Swiss-Prot (1 proteins, 1 organisms):
- Homo sapiens (Human): SLC25A2, Mitochondrial ornithine transporter 2 (Q9BXI2; experimental; PMID:26403849)

Literature: PMID:26403849
